A KEGG ortholog group

## Pathways
Complement and coagulation cascades (map04610)

## Diseases
Factor XI deficiency (H00938)

## Functional classification
KEGG Orthology (KO) > Brite Hierarchies > Protein families: metabolism > Peptidases and inhibitors
Enzymes > 3. Hydrolases > 3.4  Acting on peptide bonds (peptidases) > 3.4.21  Serine endopeptidases > 3.4.21.27  coagulation factor XIa
Peptidases and inhibitors > Serine peptidases > Family S1: chymotrypsin family

Name of this ortholog: coagulation factor XI
KEGG ortholog K01323
Symbol: F11
EC: 3.4.21.27

## Genes in model organisms
Homo sapiens (human): F11
Mus musculus (house mouse): F11
Rattus norvegicus (rat): F11

## References
Fujikawa K et al. Amino acid sequence of human factor XI, a blood coagulation factor with four tandem repeats that are highly homologous with plasma prekallikrein. Biochemistry 25:2417-24 (1986) PMID:3636155
Badellino KO and Walsh PN. Localization of a heparin binding site in the catalytic domain of factor XIa. Biochemistry 40:7569-80 (2001) doi:10.1021/bi0027433
